# Deacylation: reactions of human microbiome metabolites

Source: MiMeDB, the Microbial Metabolites Database

## Reactions (main precursor => main product)
CL(10:0/14:1(9Z)/18:0/24:1(11Z)) => 2-MLCL(10:0/0:0/18:0/24:1(11Z)); enzyme: Cardiolipin-specific deacylase 1, mitochondrial; found in 2 microbes, among them Saccharomyces cerevisiae, Schizosaccharomyces pombe; source RHEA
CL(10:0/14:1(9Z)/18:0/24:1(9Z)) => 2-MLCL(10:0/0:0/18:0/24:1(9Z)); enzyme: Cardiolipin-specific deacylase 1, mitochondrial; found in 2 microbes, among them Saccharomyces cerevisiae, Schizosaccharomyces pombe; source RHEA
CL(10:0/14:1(9Z)/18:0/26:0) => 2-MLCL(10:0/0:0/18:0/26:0); enzyme: Cardiolipin-specific deacylase 1, mitochondrial; found in 2 microbes, among them Saccharomyces cerevisiae, Schizosaccharomyces pombe; source RHEA
CL(10:0/14:1(9Z)/18:0/26:1(11Z)) => 2-MLCL(10:0/0:0/18:0/26:1(11Z)); enzyme: Cardiolipin-specific deacylase 1, mitochondrial; found in 2 microbes, among them Saccharomyces cerevisiae, Schizosaccharomyces pombe; source RHEA
CL(10:0/14:1(9Z)/18:0/28:0) => 2-MLCL(10:0/0:0/18:0/28:0); enzyme: Cardiolipin-specific deacylase 1, mitochondrial; found in 2 microbes, among them Saccharomyces cerevisiae, Schizosaccharomyces pombe; source RHEA
CL(10:0/14:1(9Z)/18:0/28:1(11Z)) => 2-MLCL(10:0/0:0/18:0/28:1(11Z)); enzyme: Cardiolipin-specific deacylase 1, mitochondrial; found in 2 microbes, among them Saccharomyces cerevisiae, Schizosaccharomyces pombe; source RHEA
CL(10:0/14:1(9Z)/18:0/30:0) => 2-MLCL(10:0/0:0/18:0/30:0); enzyme: Cardiolipin-specific deacylase 1, mitochondrial; found in 2 microbes, among them Saccharomyces cerevisiae, Schizosaccharomyces pombe; source RHEA
CL(10:0/14:1(9Z)/18:1(11Z)/18:1(11Z)) => 2-MLCL(10:0/0:0/18:1(11Z)/18:1(11Z)); enzyme: Cardiolipin-specific deacylase 1, mitochondrial; found in 2 microbes, among them Saccharomyces cerevisiae, Schizosaccharomyces pombe; source RHEA
CL(10:0/14:1(9Z)/18:1(11Z)/18:1(9Z)) => 2-MLCL(10:0/0:0/18:1(11Z)/18:1(9Z)); enzyme: Cardiolipin-specific deacylase 1, mitochondrial; found in 2 microbes, among them Saccharomyces cerevisiae, Schizosaccharomyces pombe; source RHEA
CL(10:0/14:1(9Z)/18:1(11Z)/20:0) => 2-MLCL(10:0/0:0/18:1(11Z)/20:0); enzyme: Cardiolipin-specific deacylase 1, mitochondrial; found in 2 microbes, among them Saccharomyces cerevisiae, Schizosaccharomyces pombe; source RHEA
CL(10:0/14:1(9Z)/18:1(11Z)/20:1(11Z)) => 2-MLCL(10:0/0:0/18:1(11Z)/20:1(11Z)); enzyme: Cardiolipin-specific deacylase 1, mitochondrial; found in 2 microbes, among them Saccharomyces cerevisiae, Schizosaccharomyces pombe; source RHEA
CL(10:0/14:1(9Z)/18:1(11Z)/20:1(13Z)) => 2-MLCL(10:0/0:0/18:1(11Z)/20:1(13Z)); enzyme: Cardiolipin-specific deacylase 1, mitochondrial; found in 2 microbes, among them Saccharomyces cerevisiae, Schizosaccharomyces pombe; source RHEA
CL(10:0/14:1(9Z)/18:1(11Z)/22:0) => 2-MLCL(10:0/0:0/18:1(11Z)/22:0); enzyme: Cardiolipin-specific deacylase 1, mitochondrial; found in 2 microbes, among them Saccharomyces cerevisiae, Schizosaccharomyces pombe; source RHEA
CL(10:0/14:1(9Z)/18:1(11Z)/22:1(11Z)) => 2-MLCL(10:0/0:0/18:1(11Z)/22:1(11Z)); enzyme: Cardiolipin-specific deacylase 1, mitochondrial; found in 2 microbes, among them Saccharomyces cerevisiae, Schizosaccharomyces pombe; source RHEA
CL(10:0/14:1(9Z)/18:1(11Z)/22:1(9Z)) => 2-MLCL(10:0/0:0/18:1(11Z)/22:1(9Z)); enzyme: Cardiolipin-specific deacylase 1, mitochondrial; found in 2 microbes, among them Saccharomyces cerevisiae, Schizosaccharomyces pombe; source RHEA
CL(10:0/14:1(9Z)/18:1(11Z)/24:0) => 2-MLCL(10:0/0:0/18:1(11Z)/24:0); enzyme: Cardiolipin-specific deacylase 1, mitochondrial; found in 2 microbes, among them Saccharomyces cerevisiae, Schizosaccharomyces pombe; source RHEA
CL(10:0/14:1(9Z)/18:1(11Z)/24:1(11Z)) => 2-MLCL(10:0/0:0/18:1(11Z)/24:1(11Z)); enzyme: Cardiolipin-specific deacylase 1, mitochondrial; found in 2 microbes, among them Saccharomyces cerevisiae, Schizosaccharomyces pombe; source RHEA
CL(10:0/14:1(9Z)/18:1(11Z)/24:1(9Z)) => 2-MLCL(10:0/0:0/18:1(11Z)/24:1(9Z)); enzyme: Cardiolipin-specific deacylase 1, mitochondrial; found in 2 microbes, among them Saccharomyces cerevisiae, Schizosaccharomyces pombe; source RHEA
CL(10:0/14:1(9Z)/18:1(11Z)/26:0) => 2-MLCL(10:0/0:0/18:1(11Z)/26:0); enzyme: Cardiolipin-specific deacylase 1, mitochondrial; found in 2 microbes, among them Saccharomyces cerevisiae, Schizosaccharomyces pombe; source RHEA
CL(10:0/14:1(9Z)/18:1(11Z)/26:1(11Z)) => 2-MLCL(10:0/0:0/18:1(11Z)/26:1(11Z)); enzyme: Cardiolipin-specific deacylase 1, mitochondrial; found in 2 microbes, among them Saccharomyces cerevisiae, Schizosaccharomyces pombe; source RHEA
CL(10:0/14:1(9Z)/18:1(11Z)/28:0) => 2-MLCL(10:0/0:0/18:1(11Z)/28:0); enzyme: Cardiolipin-specific deacylase 1, mitochondrial; found in 2 microbes, among them Saccharomyces cerevisiae, Schizosaccharomyces pombe; source RHEA
CL(10:0/14:1(9Z)/18:1(11Z)/28:1(11Z)) => 2-MLCL(10:0/0:0/18:1(11Z)/28:1(11Z)); enzyme: Cardiolipin-specific deacylase 1, mitochondrial; found in 2 microbes, among them Saccharomyces cerevisiae, Schizosaccharomyces pombe; source RHEA
CL(10:0/14:1(9Z)/18:1(11Z)/30:0) => 2-MLCL(10:0/0:0/18:1(11Z)/30:0); enzyme: Cardiolipin-specific deacylase 1, mitochondrial; found in 2 microbes, among them Saccharomyces cerevisiae, Schizosaccharomyces pombe; source RHEA
CL(10:0/14:1(9Z)/18:1(9Z)/18:1(11Z)) => 2-MLCL(10:0/0:0/18:1(9Z)/18:1(11Z)); enzyme: Cardiolipin-specific deacylase 1, mitochondrial; found in 2 microbes, among them Saccharomyces cerevisiae, Schizosaccharomyces pombe; source RHEA
CL(10:0/14:1(9Z)/18:1(9Z)/18:1(9Z)) => 2-MLCL(10:0/0:0/18:1(9Z)/18:1(9Z)); enzyme: Cardiolipin-specific deacylase 1, mitochondrial; found in 2 microbes, among them Saccharomyces cerevisiae, Schizosaccharomyces pombe; source RHEA
CL(10:0/14:1(9Z)/18:1(9Z)/20:0) => 2-MLCL(10:0/0:0/18:1(9Z)/20:0); enzyme: Cardiolipin-specific deacylase 1, mitochondrial; found in 2 microbes, among them Saccharomyces cerevisiae, Schizosaccharomyces pombe; source RHEA
CL(10:0/14:1(9Z)/18:1(9Z)/20:1(11Z)) => 2-MLCL(10:0/0:0/18:1(9Z)/20:1(11Z)); enzyme: Cardiolipin-specific deacylase 1, mitochondrial; found in 2 microbes, among them Saccharomyces cerevisiae, Schizosaccharomyces pombe; source RHEA
CL(10:0/14:1(9Z)/18:1(9Z)/20:1(13Z)) => 2-MLCL(10:0/0:0/18:1(9Z)/20:1(13Z)); enzyme: Cardiolipin-specific deacylase 1, mitochondrial; found in 2 microbes, among them Saccharomyces cerevisiae, Schizosaccharomyces pombe; source RHEA
CL(10:0/14:1(9Z)/18:1(9Z)/22:0) => 2-MLCL(10:0/0:0/18:1(9Z)/22:0); enzyme: Cardiolipin-specific deacylase 1, mitochondrial; found in 2 microbes, among them Saccharomyces cerevisiae, Schizosaccharomyces pombe; source RHEA
CL(10:0/14:1(9Z)/18:1(9Z)/22:1(11Z)) => 2-MLCL(10:0/0:0/18:1(9Z)/22:1(11Z)); enzyme: Cardiolipin-specific deacylase 1, mitochondrial; found in 2 microbes, among them Saccharomyces cerevisiae, Schizosaccharomyces pombe; source RHEA
CL(10:0/14:1(9Z)/18:1(9Z)/22:1(9Z)) => 2-MLCL(10:0/0:0/18:1(9Z)/22:1(9Z)); enzyme: Cardiolipin-specific deacylase 1, mitochondrial; found in 2 microbes, among them Saccharomyces cerevisiae, Schizosaccharomyces pombe; source RHEA
CL(10:0/14:1(9Z)/18:1(9Z)/24:0) => 2-MLCL(10:0/0:0/18:1(9Z)/24:0); enzyme: Cardiolipin-specific deacylase 1, mitochondrial; found in 2 microbes, among them Saccharomyces cerevisiae, Schizosaccharomyces pombe; source RHEA
CL(10:0/14:1(9Z)/18:1(9Z)/24:1(11Z)) => 2-MLCL(10:0/0:0/18:1(9Z)/24:1(11Z)); enzyme: Cardiolipin-specific deacylase 1, mitochondrial; found in 2 microbes, among them Saccharomyces cerevisiae, Schizosaccharomyces pombe; source RHEA
CL(10:0/14:1(9Z)/18:1(9Z)/24:1(9Z)) => 2-MLCL(10:0/0:0/18:1(9Z)/24:1(9Z)); enzyme: Cardiolipin-specific deacylase 1, mitochondrial; found in 2 microbes, among them Saccharomyces cerevisiae, Schizosaccharomyces pombe; source RHEA
CL(10:0/14:1(9Z)/18:1(9Z)/26:0) => 2-MLCL(10:0/0:0/18:1(9Z)/26:0); enzyme: Cardiolipin-specific deacylase 1, mitochondrial; found in 2 microbes, among them Saccharomyces cerevisiae, Schizosaccharomyces pombe; source RHEA
CL(10:0/14:1(9Z)/18:1(9Z)/26:1(11Z)) => 2-MLCL(10:0/0:0/18:1(9Z)/26:1(11Z)); enzyme: Cardiolipin-specific deacylase 1, mitochondrial; found in 2 microbes, among them Saccharomyces cerevisiae, Schizosaccharomyces pombe; source RHEA
CL(10:0/14:1(9Z)/18:1(9Z)/28:0) => 2-MLCL(10:0/0:0/18:1(9Z)/28:0); enzyme: Cardiolipin-specific deacylase 1, mitochondrial; found in 2 microbes, among them Saccharomyces cerevisiae, Schizosaccharomyces pombe; source RHEA
CL(10:0/14:1(9Z)/18:1(9Z)/28:1(11Z)) => 2-MLCL(10:0/0:0/18:1(9Z)/28:1(11Z)); enzyme: Cardiolipin-specific deacylase 1, mitochondrial; found in 2 microbes, among them Saccharomyces cerevisiae, Schizosaccharomyces pombe; source RHEA
CL(10:0/14:1(9Z)/18:1(9Z)/30:0) => 2-MLCL(10:0/0:0/18:1(9Z)/30:0); enzyme: Cardiolipin-specific deacylase 1, mitochondrial; found in 2 microbes, among them Saccharomyces cerevisiae, Schizosaccharomyces pombe; source RHEA
CL(10:0/14:1(9Z)/20:0/20:0) => 2-MLCL(10:0/0:0/20:0/20:0); enzyme: Cardiolipin-specific deacylase 1, mitochondrial; found in 2 microbes, among them Saccharomyces cerevisiae, Schizosaccharomyces pombe; source RHEA
CL(10:0/14:1(9Z)/20:0/20:1(11Z)) => 2-MLCL(10:0/0:0/20:0/20:1(11Z)); enzyme: Cardiolipin-specific deacylase 1, mitochondrial; found in 2 microbes, among them Saccharomyces cerevisiae, Schizosaccharomyces pombe; source RHEA
CL(10:0/14:1(9Z)/20:0/20:1(13Z)) => 2-MLCL(10:0/0:0/20:0/20:1(13Z)); enzyme: Cardiolipin-specific deacylase 1, mitochondrial; found in 2 microbes, among them Saccharomyces cerevisiae, Schizosaccharomyces pombe; source RHEA
CL(10:0/14:1(9Z)/20:0/22:0) => 2-MLCL(10:0/0:0/20:0/22:0); enzyme: Cardiolipin-specific deacylase 1, mitochondrial; found in 2 microbes, among them Saccharomyces cerevisiae, Schizosaccharomyces pombe; source RHEA
CL(10:0/14:1(9Z)/20:0/22:1(11Z)) => 2-MLCL(10:0/0:0/20:0/22:1(11Z)); enzyme: Cardiolipin-specific deacylase 1, mitochondrial; found in 2 microbes, among them Saccharomyces cerevisiae, Schizosaccharomyces pombe; source RHEA
CL(10:0/14:1(9Z)/20:0/22:1(9Z)) => 2-MLCL(10:0/0:0/20:0/22:1(9Z)); enzyme: Cardiolipin-specific deacylase 1, mitochondrial; found in 2 microbes, among them Saccharomyces cerevisiae, Schizosaccharomyces pombe; source RHEA
CL(10:0/14:1(9Z)/20:0/24:0) => 2-MLCL(10:0/0:0/20:0/24:0); enzyme: Cardiolipin-specific deacylase 1, mitochondrial; found in 2 microbes, among them Saccharomyces cerevisiae, Schizosaccharomyces pombe; source RHEA
CL(10:0/14:1(9Z)/20:0/24:1(11Z)) => 2-MLCL(10:0/0:0/20:0/24:1(11Z)); enzyme: Cardiolipin-specific deacylase 1, mitochondrial; found in 2 microbes, among them Saccharomyces cerevisiae, Schizosaccharomyces pombe; source RHEA
CL(10:0/14:1(9Z)/20:0/24:1(9Z)) => 2-MLCL(10:0/0:0/20:0/24:1(9Z)); enzyme: Cardiolipin-specific deacylase 1, mitochondrial; found in 2 microbes, among them Saccharomyces cerevisiae, Schizosaccharomyces pombe; source RHEA
CL(10:0/14:1(9Z)/20:0/26:0) => 2-MLCL(10:0/0:0/20:0/26:0); enzyme: Cardiolipin-specific deacylase 1, mitochondrial; found in 2 microbes, among them Saccharomyces cerevisiae, Schizosaccharomyces pombe; source RHEA
CL(10:0/14:1(9Z)/20:0/26:1(11Z)) => 2-MLCL(10:0/0:0/20:0/26:1(11Z)); enzyme: Cardiolipin-specific deacylase 1, mitochondrial; found in 2 microbes, among them Saccharomyces cerevisiae, Schizosaccharomyces pombe; source RHEA
CL(10:0/14:1(9Z)/20:0/28:0) => 2-MLCL(10:0/0:0/20:0/28:0); enzyme: Cardiolipin-specific deacylase 1, mitochondrial; found in 2 microbes, among them Saccharomyces cerevisiae, Schizosaccharomyces pombe; source RHEA
CL(10:0/14:1(9Z)/20:0/28:1(11Z)) => 2-MLCL(10:0/0:0/20:0/28:1(11Z)); enzyme: Cardiolipin-specific deacylase 1, mitochondrial; found in 2 microbes, among them Saccharomyces cerevisiae, Schizosaccharomyces pombe; source RHEA
CL(10:0/14:1(9Z)/20:1(11Z)/20:1(11Z)) => 2-MLCL(10:0/0:0/20:1(11Z)/20:1(11Z)); enzyme: Cardiolipin-specific deacylase 1, mitochondrial; found in 2 microbes, among them Saccharomyces cerevisiae, Schizosaccharomyces pombe; source RHEA
CL(10:0/14:1(9Z)/20:1(11Z)/20:1(13Z)) => 2-MLCL(10:0/0:0/20:1(11Z)/20:1(13Z)); enzyme: Cardiolipin-specific deacylase 1, mitochondrial; found in 2 microbes, among them Saccharomyces cerevisiae, Schizosaccharomyces pombe; source RHEA
CL(10:0/14:1(9Z)/20:1(11Z)/22:0) => 2-MLCL(10:0/0:0/20:1(11Z)/22:0); enzyme: Cardiolipin-specific deacylase 1, mitochondrial; found in 2 microbes, among them Saccharomyces cerevisiae, Schizosaccharomyces pombe; source RHEA
CL(10:0/14:1(9Z)/20:1(11Z)/22:1(11Z)) => 2-MLCL(10:0/0:0/20:1(11Z)/22:1(11Z)); enzyme: Cardiolipin-specific deacylase 1, mitochondrial; found in 2 microbes, among them Saccharomyces cerevisiae, Schizosaccharomyces pombe; source RHEA
CL(10:0/14:1(9Z)/20:1(11Z)/22:1(9Z)) => 2-MLCL(10:0/0:0/20:1(11Z)/22:1(9Z)); enzyme: Cardiolipin-specific deacylase 1, mitochondrial; found in 2 microbes, among them Saccharomyces cerevisiae, Schizosaccharomyces pombe; source RHEA
CL(10:0/14:1(9Z)/20:1(11Z)/24:0) => 2-MLCL(10:0/0:0/20:1(11Z)/24:0); enzyme: Cardiolipin-specific deacylase 1, mitochondrial; found in 2 microbes, among them Saccharomyces cerevisiae, Schizosaccharomyces pombe; source RHEA
CL(10:0/14:1(9Z)/20:1(11Z)/24:1(11Z)) => 2-MLCL(10:0/0:0/20:1(11Z)/24:1(11Z)); enzyme: Cardiolipin-specific deacylase 1, mitochondrial; found in 2 microbes, among them Saccharomyces cerevisiae, Schizosaccharomyces pombe; source RHEA
CL(10:0/14:1(9Z)/20:1(11Z)/24:1(9Z)) => 2-MLCL(10:0/0:0/20:1(11Z)/24:1(9Z)); enzyme: Cardiolipin-specific deacylase 1, mitochondrial; found in 2 microbes, among them Saccharomyces cerevisiae, Schizosaccharomyces pombe; source RHEA
CL(10:0/14:1(9Z)/20:1(11Z)/26:0) => 2-MLCL(10:0/0:0/20:1(11Z)/26:0); enzyme: Cardiolipin-specific deacylase 1, mitochondrial; found in 2 microbes, among them Saccharomyces cerevisiae, Schizosaccharomyces pombe; source RHEA
CL(10:0/14:1(9Z)/20:1(11Z)/26:1(11Z)) => 2-MLCL(10:0/0:0/20:1(11Z)/26:1(11Z)); enzyme: Cardiolipin-specific deacylase 1, mitochondrial; found in 2 microbes, among them Saccharomyces cerevisiae, Schizosaccharomyces pombe; source RHEA
CL(10:0/14:1(9Z)/20:1(11Z)/28:0) => 2-MLCL(10:0/0:0/20:1(11Z)/28:0); enzyme: Cardiolipin-specific deacylase 1, mitochondrial; found in 2 microbes, among them Saccharomyces cerevisiae, Schizosaccharomyces pombe; source RHEA
CL(10:0/14:1(9Z)/20:1(11Z)/28:1(11Z)) => 2-MLCL(10:0/0:0/20:1(11Z)/28:1(11Z)); enzyme: Cardiolipin-specific deacylase 1, mitochondrial; found in 2 microbes, among them Saccharomyces cerevisiae, Schizosaccharomyces pombe; source RHEA
CL(10:0/14:1(9Z)/20:1(13Z)/20:1(11Z)) => 2-MLCL(10:0/0:0/20:1(13Z)/20:1(11Z)); enzyme: Cardiolipin-specific deacylase 1, mitochondrial; found in 2 microbes, among them Saccharomyces cerevisiae, Schizosaccharomyces pombe; source RHEA
CL(10:0/14:1(9Z)/20:1(13Z)/20:1(13Z)) => 2-MLCL(10:0/0:0/20:1(13Z)/20:1(13Z)); enzyme: Cardiolipin-specific deacylase 1, mitochondrial; found in 2 microbes, among them Saccharomyces cerevisiae, Schizosaccharomyces pombe; source RHEA
CL(10:0/14:1(9Z)/20:1(13Z)/22:0) => 2-MLCL(10:0/0:0/20:1(13Z)/22:0); enzyme: Cardiolipin-specific deacylase 1, mitochondrial; found in 2 microbes, among them Saccharomyces cerevisiae, Schizosaccharomyces pombe; source RHEA
CL(10:0/14:1(9Z)/20:1(13Z)/22:1(11Z)) => 2-MLCL(10:0/0:0/20:1(13Z)/22:1(11Z)); enzyme: Cardiolipin-specific deacylase 1, mitochondrial; found in 2 microbes, among them Saccharomyces cerevisiae, Schizosaccharomyces pombe; source RHEA
CL(10:0/14:1(9Z)/20:1(13Z)/22:1(9Z)) => 2-MLCL(10:0/0:0/20:1(13Z)/22:1(9Z)); enzyme: Cardiolipin-specific deacylase 1, mitochondrial; found in 2 microbes, among them Saccharomyces cerevisiae, Schizosaccharomyces pombe; source RHEA
CL(10:0/14:1(9Z)/20:1(13Z)/24:0) => 2-MLCL(10:0/0:0/20:1(13Z)/24:0); enzyme: Cardiolipin-specific deacylase 1, mitochondrial; found in 2 microbes, among them Saccharomyces cerevisiae, Schizosaccharomyces pombe; source RHEA
CL(10:0/14:1(9Z)/20:1(13Z)/24:1(11Z)) => 2-MLCL(10:0/0:0/20:1(13Z)/24:1(11Z)); enzyme: Cardiolipin-specific deacylase 1, mitochondrial; found in 2 microbes, among them Saccharomyces cerevisiae, Schizosaccharomyces pombe; source RHEA
CL(10:0/14:1(9Z)/20:1(13Z)/24:1(9Z)) => 2-MLCL(10:0/0:0/20:1(13Z)/24:1(9Z)); enzyme: Cardiolipin-specific deacylase 1, mitochondrial; found in 2 microbes, among them Saccharomyces cerevisiae, Schizosaccharomyces pombe; source RHEA
CL(10:0/14:1(9Z)/20:1(13Z)/26:0) => 2-MLCL(10:0/0:0/20:1(13Z)/26:0); enzyme: Cardiolipin-specific deacylase 1, mitochondrial; found in 2 microbes, among them Saccharomyces cerevisiae, Schizosaccharomyces pombe; source RHEA
CL(10:0/14:1(9Z)/20:1(13Z)/26:1(11Z)) => 2-MLCL(10:0/0:0/20:1(13Z)/26:1(11Z)); enzyme: Cardiolipin-specific deacylase 1, mitochondrial; found in 2 microbes, among them Saccharomyces cerevisiae, Schizosaccharomyces pombe; source RHEA
CL(10:0/14:1(9Z)/20:1(13Z)/28:0) => 2-MLCL(10:0/0:0/20:1(13Z)/28:0); enzyme: Cardiolipin-specific deacylase 1, mitochondrial; found in 2 microbes, among them Saccharomyces cerevisiae, Schizosaccharomyces pombe; source RHEA
CL(10:0/14:1(9Z)/20:1(13Z)/28:1(11Z)) => 2-MLCL(10:0/0:0/20:1(13Z)/28:1(11Z)); enzyme: Cardiolipin-specific deacylase 1, mitochondrial; found in 2 microbes, among them Saccharomyces cerevisiae, Schizosaccharomyces pombe; source RHEA
CL(10:0/14:1(9Z)/22:0/22:0) => 2-MLCL(22:0/22:0/10:0/0:0); enzyme: Cardiolipin-specific deacylase 1, mitochondrial; found in 2 microbes, among them Saccharomyces cerevisiae, Schizosaccharomyces pombe; source RHEA
CL(10:0/14:1(9Z)/22:0/26:1(11Z)) => 2-MLCL(10:0/0:0/22:0/26:1(11Z)); enzyme: Cardiolipin-specific deacylase 1, mitochondrial; found in 2 microbes, among them Saccharomyces cerevisiae, Schizosaccharomyces pombe; source RHEA
CL(10:0/14:1(9Z)/22:1(11Z)/22:1(11Z)) => 2-MLCL(22:1(11Z)/22:1(11Z)/10:0/0:0); enzyme: Cardiolipin-specific deacylase 1, mitochondrial; found in 2 microbes, among them Saccharomyces cerevisiae, Schizosaccharomyces pombe; source RHEA
CL(10:0/14:1(9Z)/22:1(11Z)/22:1(9Z)) => 2-MLCL(22:1(11Z)/22:1(9Z)/10:0/0:0); enzyme: Cardiolipin-specific deacylase 1, mitochondrial; found in 2 microbes, among them Saccharomyces cerevisiae, Schizosaccharomyces pombe; source RHEA